PLEKHA8
Organism: Homo sapiens
Identifier: Q96JA3
Protein name: Pleckstrin homology domain-containing family A member 8

Regulation collected from pathway and interaction resources:
1. AR (Androgen receptor) regulates transcription of PLEKHA8 [HTRIdb; PMID 20610535]
2. FOXP3 (Forkhead box protein P3) regulates transcription of PLEKHA8 [HTRIdb; PMID 20554955]
3. Binding partners, no direction known: ARF1 [HPRD, SPIKE; PMID 15107860, 16189514]

Intercellular roles and location: intracellular